formylmethanofuran:ferredoxin oxidoreductase
KEGG reaction R11743

Equation:
Formylmethanofuran + 2 Oxidized ferredoxin + H2O <=> Methanofuran + 2 Reduced ferredoxin + CO2 + 2 H+

Compounds:
- H2O (C00001, H2O)
- CO2 (C00011, CO2)
- H+ (C00080, H)
- Reduced ferredoxin (C00138)
- Oxidized ferredoxin (C00139)
- Methanofuran (C21621)
- Formylmethanofuran (C21629, C25H31N4O9R)

Substrate-product pairs:
- Methanofuran / Formylmethanofuran (RC00197)

Enzymes:
- 1.2.99.6 carboxylate reductase (EC 1.2.7.12)

Orthologs:
- formylmethanofuran dehydrogenase subunit C (fwdC, fmdC, K00202)
- formylmethanofuran dehydrogenase subunit D (fwdD, fmdD, K00203)
- 4Fe-4S ferredoxin (fwdH, K00204)
- 4Fe-4S ferredoxin (fwdF, fmdF, K00205)
- 4Fe-4S ferredoxin (fwdG, K11260)
- formylmethanofuran dehydrogenase subunit E (fwdE, fmdE, K11261)
